glucosylglycerate biosynthesis I

Organisms with evidence: Dickeya chrysanthemi, Halomonas elongata, Methanococcoides burtonii, Methanohalophilus portucalensis, Persephonella marina, Synechococcus sp. PCC 7002
Source: MetaCyc

Identifier: PWY-5662
Pathway class: Glucosylglycerate Biosynthesis
Expected taxonomic range: Bacteria; Archaea
References: PMID 10473374, 16428406, 17189358, 15528516, 16348748

Summary:
General Background

Most microorganisms capable of osmotic adaptation accumulate compatible solutes in response to increases in the levels of salts or sugars in the environment.

2-O-(α-D-glucopyranosyl)-D-glycerate (GG) is a rather rare compatible solute that was first identified in the cyanobacterium Synechococcus sp. PCC 7002 (referred to as Agmenellum quadruplicatum in the text) [Kollman79]. Following that initial discovery, GG was observed in the archaeon Methanohalophilus portucalensis strain FDF-1 [PMID 16348748, 16348748], and in several bacteria, including a salt-sensitive mutant of the γ-proteobacterium Halomonas elongata [PMID 10473374], in the γ-proteobacterium Dickeya chrysanthemi [PMID 15528516], and in the thermophilic and slightly halophilic bacterium Persephonella marina, that belongs to the Aquificae class [PMID 17189358].

The role of GG as a compatible solute during osmotic stress has not been verified in most of these organisms, but has been demonstrated unequivocally in Dickeya chrysanthemi under nitrogen limiting conditions. When nitrogen concentration is high the organism synthesizes mostly other, nitrogen-containing compatible solutes ( L-glutamate and L-glutamine). It has been suggested that GG may also accumulate in the other organisms during salt stress only under nitrogen-limiting conditions [PMID 15528516].

Two pathways are known for the biosynthesis pf GG, a two-step pathway which is described here, and a single-step pathway described in glucosylglycerate biosynthesis II.

About This Pathway

The two-step pathway for the synthesis of GG has been investigated in Methanococcoides burtonii, and found to be very similar to the pathway for the biosynthesis of 2-O-α-mannosyl-D-glycerate, a related compatible solute found in thermophilic organisms (see mannosylglycerate biosynthesis I) [PMID 16428406]. Both compounds are synthesized in two steps. In GG biosynthesis GDP-α-D-glucose and 3-phospho-D-glycerate are condensed by glucosyl-3-phosphoglycerate synthase, forming 2-O-(α-D-glucopyranosyl)-3-phospho-D-glycerate, which is subsequently dephosphorylated to GG by glucosyl-3-phosphoglycerate phosphatase.

Despite their similar functions, the enzymes catalyzing the first steps in the pathways for 2-O-α-mannosyl-D-glycerate and 2-O-(α-D-glucopyranosyl)-D-glycerate share no sequence homology, and are specific for their respective substrate. On the other hand, the enzymes catalyzing the second steps of the pathways can accept both mannosyl-3-phosphoglycerate and 2-O-(α-D-glucopyranosyl)-3-phospho-D-glycerate, indicating that these phosphatases recognize a common determinant in these substrates, probably the glycerylphosphate moiety.

Reactions in order:
1. GDP-α-D-glucose + 3-phospho-D-glycerate => 2-O-(α-D-glucopyranosyl)-3-phospho-D-glycerate + GDP + H+ (EC 2.4.1.266; RXN-12038)
   enzyme: GDP-glucose glycosyl-3-phosphoglycerater synthase, gene not recorded
2. 2-O-(α-D-glucopyranosyl)-3-phospho-D-glycerate + H2O => 2-O-(α-D-glucopyranosyl)-D-glycerate + phosphate (EC 3.1.3.85; RXN-8852)
   enzyme: glucosyl-3-phosphoglycerate phosphatase, gene not recorded
   enzyme: glucosyl-3-phosphoglycerate phosphatase [Persephonella marina], encoded by gpgP

Genes (1): gpgP
